Intracellular signalling pathways activated by leptin
Intracellular signalling pathways activated by leptin. Gema Frühbeck. Biochem J. 2006 Jan 1;393(Pt 1):7-20. PMC1383660, Figure 5

The ERK members of the MAPK family are components of the well-defined Ras/Raf/MAPK signalling cascade and have become activated by leptin (L). For more detailed information, see the text. DAG, diacylglycerol; Grb-2, growth factor receptor binding-2; PI3, PtdIns(3,4,5)P3; PLC, phospholipase C; SOS, son of sevenless.

Automatic matches of the figure's words to Homo sapiens gene names (unchecked): GRB2, PI3, EGR1
